KIR2DS2
Organism: Homo sapiens
Identifier: P43631
Protein name: Killer cell immunoglobulin-like receptor 2DS2

Regulation collected from pathway and interaction resources:
- HLA-C (HLA class I histocompatibility antigen, C alpha chain) activates KIR2DS2 [Cellinker, HINT, HPRD, ICELLNET, KEGG, Wang; PMID 24078689, 11172020, 34967442, 28916719]
- HLA-A (HLA class I histocompatibility antigen, A alpha chain) activates KIR2DS2 [HINT, ICELLNET, KEGG; PMID 24550293]
- Signalling regulators without a cited paper, each activates KIR2DS2: KIR3DL1 [Wang]
- Binding partners, no direction known: TYROBP [BioGRID, HPRD, KEGG; PMID 11169398, 9490415]

Intercellular roles and location: adhesion, cell adhesion, cell surface, extracellular, plasma membrane, plasma membrane transmembrane, receptor, transmembrane